RHEA:16525: 2-dehydro-3-deoxyglucono/galactono-kinase

Enzyme classification: EC 2.7.1.178, 2-dehydro-3-deoxyglucono/galactono-kinase; EC 2.7.1.58, 2-dehydro-3-deoxygalactonokinase
Equation: 2-dehydro-3-deoxy-D-galactonate + ATP = 2-dehydro-3-deoxy-6-phospho-D-galactonate + ADP + H(+)
Participants:
- 2-dehydro-3-deoxy-D-galactonate: CHEBI:57989; formula C6H9O6, charge -1; SMILES O=C([O-])C(=O)C[C@@H](O)[C@H](O)CO
- ATP [ATP(4−)]: CHEBI:30616; formula C10H12N5O13P3, charge -4; SMILES Nc1ncnc2c1ncn2[C@@H]1O[C@H](COP(=O)([O-])OP(=O)([O-])OP(=O)([O-])[O-])[C@@H](O)[C@H]1O
- 2-dehydro-3-deoxy-6-phospho-D-galactonate [6-phosphonato-2-dehydro-3-deoxy-D-galactate(3−)]: CHEBI:58298; formula C6H8O9P, charge -3; SMILES O=C([O-])C(=O)C[C@@H](O)[C@H](O)COP(=O)([O-])[O-]
- ADP [ADP(3−)]: CHEBI:456216; formula C10H12N5O10P2, charge -3; SMILES Nc1ncnc2c1ncn2[C@@H]1O[C@H](COP(=O)([O-])OP(=O)([O-])[O-])[C@@H](O)[C@H]1O
- H(+) [hydron]: CHEBI:15378; formula H, charge 1; SMILES [H+]
Reaction SMILES (left to right): O=C([O-])C(=O)C[C@@H](O)[C@H](O)CO.NC1=NC=NC2=C1N=CN2[C@@H]1O[C@H](COP(=O)([O-])OP(=O)([O-])OP(=O)([O-])[O-])[C@@H](O)[C@H]1O>>O=C([O-])C(=O)C[C@@H](O)[C@H](O)COP(=O)([O-])[O-].NC1=NC=NC2=C1N=CN2[C@@H]1O[C@H](COP(=O)([O-])OP(=O)([O-])[O-])[C@@H](O)[C@H]1O.[H+]
Status: approved, chemically balanced.
Gene Ontology function: GO:0008671 2-dehydro-3-deoxygalactonokinase activity
Cross-references: EcoCyc DEHYDDEOXGALACTKIN-RXN; MetaCyc DEHYDDEOXGALACTKIN-RXN; KEGG R03387

Enzymes curated in Swiss-Prot (5 proteins, 4 organisms):
- Haloferax volcanii (strain ATCC 29605 / DSM 3757 / JCM 8879 / NBRC 14742 / NCIMB 2012 / VKM B-1768 / DS2) (Halobacterium volcanii): kdgK2, 2-dehydro-3-deoxygalactonokinase (D4GR05; physiological direction left-to-right; experimental; PMID:25287957); kdgK1, 2-dehydro-3-deoxygluconokinase/2-dehydro-3-deoxygalactonokinase (D4GSE6; physiological direction left-to-right; experimental; PMID:25287957)
- Saccharolobus solfataricus (strain ATCC 35092 / DSM 1617 / JCM 11322 / P2) (Sulfolobus solfataricus): kdgK, 2-dehydro-3-deoxygluconokinase/2-dehydro-3-deoxygalactonokinase (Q97U29; experimental; PMID:15869466, PMID:16330030, PMID:16794308)
- Escherichia coli (strain K12): dgoK, 2-dehydro-3-deoxygalactonokinase (P31459)
- Rhizobium meliloti (strain 1021) (Ensifer meliloti) (Sinorhizobium meliloti): dgoK1, Probable 2-dehydro-3-deoxygalactonokinase DgoK1 (Q92RN7)

Literature: PMID:16330030, PMID:16794308
